tris(1,3-dichloro-2-propyl)phosphate (part 1 of 2)
Homo sapiens, Comparative Toxicogenomics Database, MeSH C016805

Tris(1,3-dichloro-2-propyl)phosphate results in decreased expression of mRNA:
- AAMDC, ABCB9, ABCC11, ABHD11, ABLIM1, ABT1, ACAA1, ACACB, ACAD10, ACAD9, ACAT2, ACOT11, ACOT13, ACP5, ACSF2, ACSL4, ACSM2B, ACSS1, ACTA2, ACTG2, ACTL8, ACTR3B, ACTRT3, ACY1, ACY3, ADAMTS13, COQ8A, ADCY9, ADGRA3, ADH1C, ADH4, ADH5, ADH6, ADI1, ADISSP, ADM, ADNP, ADSS1, AFMID, AGFG2, AGL, AGMAT, AGPAT1, AGPS, AGR2, AGT, AHNAK, AIFM3, AK4, AKR1D1, AKR7A2, AKR7A2P1, AKR7A3, ALDH18A1, ALDH1B1, ALDH3A1, ALDH3B1, ALDH4A1, ALDH5A1, ALDOA, ALDOC, ALG1, ALG14, ALKBH4, ALKBH6, ALOX5AP, ALPK2, ALYREF, AMDHD1, AMER1, ANAPC15, ANKEF1, ANKH, ANKRD10, ANKRD35, ANKRD37, ANKRD65, ANKS6, ANLN, ANO7, ANP32A, ANPEP, ANTXR1, ANXA4, ANXA6, AOC3, AOC4P, AOPEP, AP1M2, AP1S1, AP1S3, AP2A2, AP5M1, AP5S1, APAF1, APCDD1, API5, APOA1, APOBEC3B, APOBEC3C, APOBEC3F, APOC2, APOC3, APOH, APOL1, APOL2, APOL4, APOM, AQP11, AQR, ARB2A, ARF3, ARHGAP11A, ARHGAP18, ARHGAP33, ARHGAP44, ARHGDIB, ARHGEF16, ARHGEF17, ARHGEF26, ARHGEF40, ARID5B, ARL2, ARL3, ARL6IP1, ARLN, ARPP19, ARRB1, ARV1, AS3MT, ASB13, ASB9, ASF1B, ASH1L-AS1, ASIC1, ASPM, ASPRV1, ASRGL1, ATAD5, ATG4B, ATG4C, ATOH8, ATOX1, ATP10A, ATP11A, ATP1A1-AS1, ATP2A1, ATP2A2, ATP5F1D, ATP5IF1 (PMID 26179874)
- ATP5MC1, ATP5MC3, ATP5MF, ATP6V0A1, ATP6V0E2, ATP6V1E2, ATP8B3, ATPAF1, ATPSCKMT, ATRIP, AURKA, AURKB, AXIN2, B3GALT4, B3GLCT, B3GNT9, B4GAT1, B9D1, B9D2, BAHCC1, BAIAP2, BARD1, BAX, BBS1, BCAS1, BCAT2, BCCIP, BCKDHB, BCKDK, BCL11B, BCL7C, BCLAF1, BCR, BEND3, BIRC3, BIRC5, BLCAP, BLM, BMP4, BPHL, BRAT1, BRCA2, BRCC3, BRD3OS, BRI3BP, BRIP1, BRME1, BRMS1L, BST2, BTBD16, BTN2A2, BTN3A2, BUB1B, C11orf24, C11orf86, C11orf97, C12orf60, C12orf75, PRMT2IP, C15orf40, C1GALT1C1, C1orf115, C1orf159, C1orf167, RHEX, C1QTNF6, C1RL, C2orf68, C2orf92, C3orf18, C5orf58, C6orf89, C8A, C8orf58, C9orf40, CA14, CA9, CACNG4, CACTIN, CACYBP, CALM1, CALM3, CALML4, CAMKK2, CAPS, CARD6, CARD8, CARMIL1, CARS2, CASP2, CASP6, CATSPERZ, CAV1, CAV3, CAVIN1, CAVIN2, CBR1, CBR3, CBX5, CBX7, CC2D2A, CCDC102A, CCDC121, CCDC137, CCDC138, CCDC142, CCDC167, CCDC25, CCDC28B, CCDC51, CCDC69, CCDC71, CCDC77, CCDC8, CCDC85B, CCDC97, CCL16, CCL2, CCL26, CCN2, CCN5, CCNA2, CCNB1, CCND1, CCND2, CCND3, CCNE1, CCNF, CCR7, CCT5, CD19, CD302, CD320, CD59, CD74, CD99L2, CDADC1, CDC25A, CDC42, CDC45, CDC7, CDCA2, CDCA3, CDCA4, CDCA5, CDCA7, CDCA8, CDH15, CDH16, CDK1 (PMID 26179874)
- CDK12, CDK2, CDK2AP1, CDK5, CDK6, XTBD1, CDKN2D, CDKN3, CEBPA, CEL, CEMIP, CEMIP2, CENATAC, CENPB, CENPF, CENPI, CENPK, CENPM, CENPO, CENPQ, CENPU, CENPW, CENPX, CEP128, CEP19, CEP44, CEP76, CERK, CETN2, CFAP144, CFAP184, CFD, CFI, CFL1, CFL2, CHAC2, CHAF1A, CHAF1B, CHCHD1, CHCHD7, CHDH, CHKA, CHML, CHPF2, CHRNA10, CHRNA5, CHST13, CHST14, CHST15, CHTF18, CHTF8, CISD1, CIT, CITED2, CKAP2, CKAP2L, CKB, CKMT1A, CKMT2, CKS2, CLDN6, CLEC16A, CLMN, CLSPN, CLUHP3, CNIH2, CNP, CNPY4, CNTN1, COA3, COA5, COCH, COL14A1, COL18A1, COMMD4, COMT, COQ3, COQ7, CORO1A, COX11, COX16, COX20, CPAP, CPLX2, CPNE2, CPSF6, CPT2, CRELD2, CRIP1, CRIP2, CRIP3, CRYBG1, CSRP2, CST1, CST2, CST5, CSTF2, CSTF3, CTBP1-DT, CTBP2, CTDSPL, CTNNBIP1, CTSC, CTSV, CUZD1, CX3CL1, CXCR3, CYB561, CYB5A, CYB5D2, CYB5R3, CYCS, CYFIP2, CYP26A1, CYP3A5, CYREN, MT-CYB, D2HGDH, DAB2IP, DAG1, DANCR, DAO, DARS2, DBP, DCAF6, DCLRE1B, DCTPP1, DDB2, DDC, DDIAS, DDX17, DDX23, DDX39A, DDX46, DDX6, DEF8, DEK, DEPDC1B, DEPTOR, DFFB, DGAT1, DGAT2, DGCR2, DGCR8, DGLUCY, DHCR24, DHCR7, DHFR, DHRS1, DHRS11 (PMID 26179874)
- DHRS13, DHRS4, DHRS4-AS1, DHX9, DIAPH3, DIDO1, DIO2, DIPK1B, DIS3L2, DISC1, DKK1, DLGAP5, DLL3, DLX1, DLX4, DMAC1, DMC1, DMD, DMGDH, DNAAF10, DNAH2, DNAJB1, DNAJB4, DNAJB5, DNAJC11, DNAJC19, DNAJC9, DNMT3B, DNMT3L, DOCK1, DOK1, DOK3, DOLK, DOLPP1, DPEP1, DPY19L4, DPYSL2, DPYSL4, DQX1, DRC1, DSCC1, DSN1, DTL, DTYMK, DUSP9, DUT, DYNC2I2, DYNLL1, E2F1, E2F2, E2F7, E2F8, EBP, ECH1, ECHDC1, ECHS1, ECI2, EDARADD, EDN1, EEIG2, EEPD1, EFHD2, EFR3B, EGFL7, EGFR, EGLN1, EHHADH, EI24, EIF1AX, EIF2AK4, EIF4EBP2, EIF5, EIF5A, ELL3, ELMOD2, ELOB, ELOVL3, ELOVL6, EMC3-AS1, EME1, EMP2, EMX1, ENC1, ENO1, ENTREP3, EPDR1, EPHA1, EPHX2, EPN3, EPO, ERAP2, ERCC6L, ERG28, ERI2, ESCO2, ESPL1, ESPN, ESPNL, ESYT2, ETAA1, ETNPPL, EVL, EXO1, EXOC7, EXOSC2, EXOSC3, EXTL2, F11, FABP5, FABP6, FADS2, FAM107B, FAM110A, FAM111A, FAM117A, FAM120C, TIMCC, FAM156A, FAM161A, FAM162A, FAM162B, ZBED8, FAM20C, FAM217B, FAM222A, FAM234B, FAM3B, FAM43B, FAM81A, SACK1D, FAM8A1, FANCA, FANCB, FANCC, FANCD2, FANCG, FANCI, FANCM, FAR1, FARP1, FARP2, FASTKD1, FASTKD3, FAXDC2, FBLN5, FBP1, FBXL16, FBXO33, FBXO41, FBXO9 (PMID 26179874)
- FCGBP, FCGRT, FDPS, FDPSP2, FECH, FEN1, FER1L4, FERMT1, FGA, FGB, FGD6, FGFBP3, FGFR2, FGFR3, FGG, FHOD1, FIGNL1, FIRRM, FITM2, FKBP1A, FKBP3, FKBP7, FKBP9, FLOT2, FMO5, FN3KRP, FNTB, FOLR2, FOXA1, FOXA3, FOXJ1, FOXM1, FOXN3-AS1, FOXRED1, FOXRED2, FSAF1, FSTL1, FTCD, FTSJ3, FUBP1, FXYD2, FZD1, FZD3, FZD4, GAL3ST1, GALK1, GALNS, GALNT16, GALNT4, GALR2, GAMT, GAS2, GAS2L1P2, GATAD2A, GATB, GATC, GATD3, CASTOR3P, GCA, GCHFR, GCSH, GDA, GDF11, GDPD5, GEMIN4, GEMIN6, GEMIN8P4, GEN1, GFOD1, GGA2, GHRLOS, GID8, GINS2, GINS3, GJB1, GLB1L, GLDC, GLS2, GLT8D1, GLTPD2, GLUD1, GM2A, GMNN, GNB1L, GNL1, GNMT, GNRH2, GNRHR2, GON7, GOPC, GP1BB, GPATCH1, GPATCH11, GPER1, GPHA2, GPI, GPNMB, GPX2, GPX3, GPX7, GPX8, GRHPR, GRIN2C, GRWD1, GSTA2, GSTA4, GSTM1, GSTM2, GSTM3, GSTM4, GSTT1, GTF2H5, GTF2I, GTSE1, GUCA1B, GXYLT2, GYG2, GYS1, H1-3, H1-5, H19, H2AC12, H2AC15, H2AC16, H2AC17, H2AC19, H2AC20, H2AC21, H2AC4, H2AC7, H2AC8, H2AX, H2AZ1, H2AZ2, H2BC10, H2BC11, H2BC12, H2BC13, H2BC14, H2BC17, H2BC18, H2BC3, H2BC4, H2BC5, H2BC8, H2BC9, H3C1, H3C12, H3C2, H3C4 (PMID 26179874)
- H3C6, H3C7, H4C1, H4C15, H4C16, H4C4, H4C6, H4C9, HACD1, HADH, HAL, HASPIN, HAT1, HAUS5, HAUS6, HAUS7, HAUS8, HAVCR1, HBA2, HBQ1, HCP5, HDAC4, HDAC8, HEG1, HELLS, HEPACAM, HES6, HEXIM1, HGD, HGSNAT, HHEX, HIBCH, HIGD1A, HILPDA, HLA-DMA, HMGA2, HMGB1, HMGB3P1, HMGCR, HMGN2, HMGN3, HMOX1, HNF1A-AS1, HNRNPA2B1, HNRNPA3, HNRNPAB, HNRNPD, HNRNPDL, HNRNPL, HNRNPU, HOGA1, HOMEZ, HOXA3, HOXB13, HOXB6, HOXD1, HP, HPDL, HPF1, HPS6, HRAS, HRH3, HROB, HS3ST3B1, HS6ST1, HSBP1, HSD11B2, HSD17B7, HSP90AA1, HSPA12A, HSPA14, HSPA1A, HSPA2, HSPE1, HTRA1, HTT, HYAL1, HYAL3, ICAM2, ICAM3, ICMT, ICMT-DT, IDI1, IDI2-AS1, IDNK, IFFO2, IFI27, IFI30, IFT25, IFT70B, IFTAP, IGF2BP1, IGFALS, IGFBP6, IGFBP7, IGFLR1, IGLON5, IKBIP, IL11RA, IL17D, IL17RB, IL1R1, ILF3, IMMP1L, IMP3, IMPA2, INCENP, ING5, INHA, INHBB, INTS3, INTS5, IP6K2, IQCE, IQCK, IRS1, ISM1, ISM2, ISX, ITGAL, ITGB1BP1, ITGB1BP2, ITGB3BP, ITGB7, ITIH1, ITM2B, ITM2C, JADE2, JAG2, JAGN1, JKAMP, JUP, KALRN, KANK2, KAT14, KAZALD1, KBTBD4, KBTBD7, KCNJ16, KCNK5, KCNMB4, KCTD11, KDM7A-DT, KHSRP, KIAA1217, KIAA2013, KIF11, KIF15, KIF1B, KIF20A (PMID 26179874)
- KIF20B, KIF22, KIF23, KIF26A, KIF2C, KIF4A, KIFC1, KITLG, KLB, KLF3, KLHDC9, KLHL14, KLRG1, KNL1, KNTC1, KPNA2, KRCC1, KRT23, KRTAP3-1, KYAT1, L2HGDH, L3HYPDH, LAG3, LAMC1, LANCL1, LARGE1, LARS2, LBX2-AS1, LCAT, LCMT2, LCP1, LDHA, LDHD, LDLRAP1, LEAP2, LFNG, LGALS2, LGR4, LGR6, LHX2, LHX6, LIG1, LIME1, LIN9, LINC00261, LINC00312, LINC00482, LINC00842, LINC01089, LINC01191, LINC01547, LINC01560, LIPA, LIPC, LKAAEAR1, LMAN2L, LMNB1, LMNB2, LOX, LOXL3, LPAR6, LPCAT1, LRATD1, LRG1, LRP4, LRPPRC, LRRC20, LRRC45, LRTOMT, LSM3, LSM4, LSM6, LSP1, LYG1, LZTS2, MAD2L1, MADCAM1, MAGED1, MAGED4B, MALL, MALT1, MAMDC4, MANEAL, MANSC1, MAOB, MAP2K3, MAP3K14, MAP3K8, MAP4K4, MAP6D1, MAP7D2, MAPK8, MAPKAP1, MAPT, MARCKSL1, MASTL, MAT1A, MAT2A, MATCAP1, MATN1, MATN3, MBLAC1, MCAT, MCCD1, MCF2L, MCM2, MCM3, MCM4, MCM5, MCM6, MCM7, MCM8, MCMBP, MDK, MECP2, MED11, MED14OS, MED6, MELK, MEPCE, METAP2, METTL25, METTL27, MFAP2, MGAT2, MGAT5, MGAT5B, MGST3, MIA2, MID1, MINDY4, MIPEP, MIR1915HG, MIR9-1HG, MIR924HG, MIS18BP1, MKI67, MLEC, MLKL, MLLT6, MMACHC, MMP7, MMS22L, MND1, MNS1, MORC2-AS1, MOSPD3, MPHOSPH8, MPI, MPP2 (PMID 26179874)
- MPV17L, MPZL2, MRAP, MRAS, MREG, MRI1, MRM1, MRM2, MRPL12, MRPL13, MRPL16, MRPL20, MRPL23, MRPL27, MRPL28, MRPL40, MRPL51, MRPL52, MRPS11, MRPS28, MRPS7, MSH2, MSH6, MSMB, MST1R, MTBP, MTCH2, MTERF1, MTERF2, MTFMT, MTFP1, MTFR2, MTHFR, MTR, MUC1, MUSTN1, MVK, MXD4, MXRA7, MYB, MYBL1, MYBL2, MYCBP, MYD88, MYL6, MYL9, MYLK, MYLK2, MYO5C, N4BP1, EEF1AKMT1, NAA38, NAA40, NAA80, NAAA, NAGA, NAGPA, NAIP, NANOS1, NAP1L5, NAPEPLD, NARF, NAT1, NAT14, NAT8, NAT8B, ASPNAT, NBEAL2, NCALD, NCAPD2, NCAPD3, NCBP2, NCDN, NCOA5, MT-ND3, MT-ND5, NDC80, NDRG4, NDUFA11, NDUFA2, NDUFAF8, NDUFB1, NDUFB10, NDUFB2, NDUFB3, NDUFB6, NDUFB7, NDUFC2, NECAB2, NECTIN2, NEDD4L, NEDD8, NEDD9, NEIL3, NEK2, NEK6, NES, NET1, NEU4, NEXN, NF2, NFE2, NFE2L3, NFS1, NFYA, NHERF2, NHLRC3, NICN1, NICOL1, NINJ2, NKX2-3, NLGN2, NLGN4Y, NMB, NME4, NMNAT1, NMRAL1, NMT1, NOL3, NOL6, NOP56, NPHP1, NPNT, NPPB, NPR2, NPW, NR2F2, NREP, NRGN, NRIP1, NRM, NRSN2, NSD2, NSMCE4A, NT5DC1, NT5DC2, NT5E, NTHL1, NTRK3, NTS, NUCKS1, NUDT1, NUDT15, NUDT16L1, NUDT5, NUDT6, NUDT9P1, NUF2, NUP210, NUP35 (PMID 26179874)
- NUP85, NUP98, NXT2, OAS3, OAZ2, OBSL1, ODAD3, ODAM, OIP5, OLFML2A, ONECUT1, OPN3, OR2H1, OR5L2, ORC1, ORC4, ORC6, OSGEP, OSGEPL1, OTUD6A, OVOS2P, P2RY2, P2RY6, PABPN1, PACS2, PACSIN1, PAFAH1B3, PAGE1, PAH, PAICS, PALM2AKAP2, PAOX, PAPOLA, PAQR4, PAQR8, PAQR9, PARD6A, PARD6G, PARP9, PARPBP, PASK, PBK, PCDHB5, PCGF5, PCLAF, PCM1, PCNA, PCNT, PCSK9, PCTP, PCYOX1, PCYOX1L, PCYT2, PDE11A, PDE4A, PDGFRL, PDK2, PDK3, PDLIM5, PDSS1, PDSS2, PDXK, PDZK1, PEBP1, PEG10, PELI3, PEPD, PEX10, PEX11A, PFAS, PFKFB3, PFKFB4, PFN1, PGAM1, PGC, PGK1, PGM1, PGP, PHACTR2, PHB1, PHF19, PHLDB1, PHRF1, PHTF2, PHYHD1, PIERCE1, PIEZO2, PIF1, PIGQ, PIGW, PIK3C2B, PIK3R1, PIM2, PIN4, PIP4K2B, PIPOX, PITPNA, PIWIL2, PKD2, PKDCC, PKM, PLA2G12B, PLAAT2, PLAAT3, PLAGL2, PLAT, PLCH1, PLCXD1, PLEKHJ1, PLK1, PLK2, PLK4, PLLP, PLPP7, PLS3, PMP22, PMPCA, PNKD, PNLIPRP2, PNPLA3, PNPLA4, PNPT1, POC1A, PODXL, POFUT4, POGLUT2, POLA1, POLA2, POLD1, POLE2, POLE3, POLH, POLQ, POLR1G, POLR2F, POLR2L, POLR3H, POLR3K, POP1, POU2AF1, POU4F1, POU5F1, PPHLN1, PPIA, PPIL2, PPM1H, PPM1N, PPP1CB, PPP1R10, PPP1R14B (PMID 26179874)
- PPP1R1C, PPP1R3C, PPP4R1, PPT1, PPT2, PRADC1, PRC1, PRDM12, PRDX1, PRDX2, PRDX3, PRDX4, PRELID2, PRICKLE2, PRIM1, PRIM2, PRKACA, PRKAR1B, PRMT2, PRMT6, PRMT7, PROC, PRODH2, PROS1, PROZ, PRPF38A, PRPS2, PRR15L, PRR22, PRRT2, PRUNE1, PRY2, PSD4, PSMC3IP, PSMG3-AS1, PSRC1, PSTPIP1, PTGER2, PTGER4, PTGR2, PTK7, PTMA, PTPMT1, PTPN18, PTTG1, PTTG2, PUDP, PUS7, PVR, PWWP3A, PXMP2, PYCARD, PYCR3, PYGL, PYGO2, QNG1, QPRT, RAB15, RAB36, RAB3D, RAB40B, RAB42, RABL2A, RACGAP1, RACGAP1P1, RAD51, RAD51AP1, RAD51C, RAD54L, RANBP1, RANBP6, RARG, RARRES2, RASGRP2, RASIP1, RASL10B, RASSF4, RASSF5, RASSF7, RAVER1, RAVER2, RBBP4, RBBP8NL, RBBP9, RBL1, RBM14, RBM15B, RBM17, RBM4B, RBM8A, RBMX, RBP5, RBP7, RCC1, RCN2, RCN3, RDH5, REEP2, REEP5, RERG, RFC2, RFC3, RFC4, RFC5, RFLNB, RFT1, RFTN1, RFWD3, RFX5, RHBDL2, RHBG, RHOBTB2, RHOV, RHPN1-AS1, RIBC2, RIDA, RIMBP2, RIMBP3, RIMKLA, RIOX1, RMDN1, RMI1, RMI2, RNASEH2A, RNASET2, RNF144A, RNFT2, ROMO1, ROR1, RPA2, RPA3, RPL23AP32, RPL27A, RPP30, RPRD1A, RPS26, RPS27L, RPS6KA3, RPUSD2, RRM1, RRM2, RRP15, RTKN2, RTL8A, RTN4IP1, RUNX3, RUVBL1, RXFP4, RXRA, S100A1 (PMID 26179874)
- S100A10, S100A3, S100A4, S1PR5, SAA4, SAC3D1, SAFB2, SALL2, SAMHD1, SAP30L, SAPCD2, SAR1A, SARDH, SASS6, SC5D, SCARA3, SCARB1, SCFD2, SCGN, SCLY, SCN1B, SCN9A, SDHAF3, SEC62, SEL1L, SELENBP1, SEMA3A, SEMA4G, SELENON, SEPTIN6, SEPTIN8, SERBP1, SERPINA10, SERPINA4, SERPINA6, SERPINB9, SERPINF2, SERPINI1, SFT2D3, SFXN2, SFXN3, SGK1, SGO1, SGO2, SH2D4A, SH3BGRL, SH3PXD2B, SHCBP1, SHISA7, SHMT1, SIGMAR1, SIKE1, SIPA1L3, SIRT5, SIVA1, SKA2, SKIC8, SKIDA1, SKP2, SLC12A2, SLC13A3, SLC13A4, SLC13A5, SLC16A13, SLC18B1, SLC22A3, SLC22A7, SLC23A1, SLC25A1, SLC25A10, SLC25A20, SLC25A23, SLC25A4, SLC25A42, SLC25A47, SLC26A9, SLC27A5, SLC29A1, SLC29A4, SLC2A1, SLC2A10, SLC2A14, SLC2A2, SLC2A3, SLC33A2, SLC36A4, SLC37A4, SLC38A10, SLC39A10, SLC44A3, SLC44A5, SLC48A1, SLC5A11, SLC68A1, SLC6A10P, SLC6A12, SLC6A4, SLC6A8, SLC7A6, SLC9A3-OT1, SLC9A8, SLCO2B1, SLCO4A1, SLF1, SLX4, SMAD5-AS1, SMARCE1, SMC1A, SMIM24, SMIM3, SMIM30, SMIM8, SMO, SMOC1, SMPX, SNAI3-AS1, SNAPC5, SNF8, SNHG10, SNHG7, SNRNP25, SNRNP40, SNRPD1, SNRPE, SNRPG, SNRPN, SNURF, SOAT2, SOCS1, SORBS1, SORBS2, SORD, SORT1, SOWAHA, SOWAHD, SOX12, SOX5, SOX9-AS1, SP5, SPA17, SPAG4, SPAG5, SPATA18, SPATA33, SPC24, SPC25, SPDEF, SPG7, SPIB, SPIN4 (PMID 26179874)
- SPR, SPRYD4, SPTLC3, SPTSSA, SRARP, SREBF1, SREK1IP1, SRGAP2, SRP9, SRRM3, SRRT, SRSF1, SRSF10, SRSF2, SRSF3, SRSF5, SRSF7, SRSF8, SSBP4, SSC4D, SSR1, SSU72, SSUH2, SSX2IP, ST3GAL6, STAG3, STARD10, STARD13, STARD8, STAU2, STEAP3, STIL, STMN3, STRADB, STUB1, STX10, STX17-DT, SUB1, SUFU, SUGCT, SULT1A2, SULT1A4, SULT2B1, SUMF1, SUMO3, SUOX, SUPT16H, SURF6, SUV39H1, SWI5, SYCE2, SYNC, SYNPO, SYT12, TACC3, TAFA5, TAGLN, TAMM41, TAOK2, TARBP1, TARBP2, TARDBP, TAS1R1, TASOR, TATDN2, TAX1BP3, TBC1D1, TBC1D24, TBC1D9, TBX10, TBX18, TBX3, TCEA3, TCEAL8, TCF19, TCF3, TCF7, TCFL5, TCP10L, TCTA, TCTN2, TECPR2, TEDC1, TEDC2, TERT, TESC, TET1, TFDP1, TFDP3, TFF3, TGFBR3, THAP11, THAP7-AS1, THEM4, THOC3, THOP1, THPO, THRA, THRAP3, THSD7A, THYN1, TIA1, TICRR, TIMELESS, TIMM21, TIMM8A, TIMM8B, TIMMDC1, TIMP3, TK1, TLE6, TM7SF2, TM7SF3, TMCC1, TMEFF2, TMEM106C, TMEM107, TMEM109, TMEM132A, TMEM139, TMEM141, TMEM143, TMEM145, TMEM14A, TMEM14B, TMEM170B, TMEM177, TMEM198B, TMEM203, TMEM237, TMEM243, TMEM245, TMEM248, TMEM41A, TMEM50B, TMEM67, TMEM97, TMEM98, TMPO, TMSB15B, TMSB4X, TMT1A, TMT1B, TMTC4, TNFAIP2, TNFRSF19, TNFSF10, TNFSF13, TNFSF14, TNNC1 (PMID 26179874)
- TNNC2, TNNI3, TNS2, TNS3, TNS4, TOE1, TOM1L2, TOMM6, TONSL, TOP2A, TOPBP1, TOR1AIP1, TP53TG1, TPGS2, TPI1, TPI1P2, TPM1, TPM3, TPPP3, TPRG1L, TPX2, TRAIP, TRAM2, TRAPPC1, TRAPPC2L, TRAPPC6A, TRERF1, TRIM10, TRIM32, TRIM52, TRIM66, TRIM7, TRMT10C, TRMT1L, TSACC, TSC1, TSEN2, TSPAN14, TSPAN15, TSPAN3, TSPAN4, TSPAN8, TSPAN9, TSPYL4, TSR3, TST, TTC7A, TTK, TTLL12, TTPA, TTR, TUBA1A, TUBA1B, TUBA1C, TUBA3C, LRRC74BNL, TUBA4A, TUBA8, TUBB, TUBB2A, TUBB3, TUBB4B, TUBB6, TUBB8, TUBD1, TUBG1, TUBGCP3, TUBGCP5, TXLNGY, TXNRD3, TYMS, TYMSOS, TYW3, U2SURP, UBA7, UBAP2L, UBD, UBE2C, UBE2N, UBE2T, UBE3B, UBE4B, UBL5, UBR7, UBTF, UCK1, UGT1A6, UHRF1, UNC5CL, UPB1, UPK1B, UQCC1, UQCC5, UQCR10, UQCRQ, URB1, UROS, USHBP1, USP18, USP2, USP41P, UTP25, VAMP1, VANGL1, VASH2, VASN, VAV3, VDAC3, VEGFB, VIL1, VOPP1, VRK1, VSIG10, VWA1, WASF3, WDCP, WDHD1, WDR36, WDR54, WDR62, WDR73, WDR76, WDR77, WNT6, WRAP53, WWC2-AS2, ZACN, ZBED1, ZBED10P, ZBTB11-AS1, ZBTB47, ZC3H4, ZCCHC14, ZCCHC17, ZDHHC11, ZDHHC12, ZDHHC16, ZFP36L2, ZFTRAF1, ZFYVE21, ZGRF1, ZKSCAN2, ZMIZ2, ZMYND10, ZNF107, ZNF207, ZNF252P, ZNF346, ZNF395, ZNF407 (PMID 26179874)
- ZNF407-AS1, ZNF436-AS1, ZNF488, ZNF511, ZNF512, ZNF514, ZNF519, ZNF551, ZNF552, ZNF587, ZNF589, ZNF629, ZNF652, ZNF658B, ZNF660, ZNF674-AS1, ZNF682, ZNF69, ZNF747, ZNF76, ZNF780A, ZNF839, ZNRF1, ZNRF3, ZP1, ZRANB2, ZSCAN5A, ZWINT (PMID 26179874)
- SULT1E1, SULT2A1 (PMID 22446829)
- BCL2 (PMID 27816613)
- CPT1A (PMID 30966736)

Tris(1,3-dichloro-2-propyl)phosphate results in increased expression of mRNA:
- AARS1, ABCA11P, ABCA5, ABCB1, ABCC2, ABHD4, ABHD5, ABLIM3, ACAD11, ACAP2, ACBD4, ACBD5, ACCS, ACSS2, ACVR1, ADAM17, ADAMTS4, ADCY7, ADGRF4, ADGRG1, ADGRG3, ADPRM, ADSS2, AFDN, AFF4, AGO2, AGO3, AGPAT4-IT1, GPAT3, AGTPBP1, AHR, AIFM2, AIMP1, AKAP12, AKAP13, AKAP17A, AKAP8L, AKIRIN2, AKR1C1, AKR1C3, ALAS1, ALKBH3, ALPK1, ALS2, AMMECR1L, AMN1, AMPD3, ANAPC1, ANGEL2, ANGPTL8, ANKAR, ANKHD1, ANKRA2, ANKRD12, ANKRD20A5P, ANKRD29, ANO8, ANTXR2, ANXA3, AOX1, AP1AR, APOL6, APOLD1, AQP7, AQP7P1, AQP8, ARAP2, ARAP3, AREG, ARFGAP3, ARG2, ARHGAP25, ARHGAP32, ARHGAP35, ARHGEF2, ARHGEF35, ARHGEF4, ARHGEF5, ARIH1, ARIH2OS, ARL5B, ARL8A, ARL8B, ARMCX3, ARMH3, ARRDC2, ARRDC3, ARRDC4, ARSG, ARVCF, ASAP3, ASMT, ASNS, ASPH, ASS1, ATAD1, ATF2, ATF3, ATF4, ATF6, ATG2A, ATOSA, ATOSB, ATP6AP1L, ATXN1, ATXN2, ATXN2L, AVPI1, AXL, AZIN2, B3GALNT2, B3GNT8, BACH1, BAIAP2L2, BBC3, BBS12, BCAR3, BCAT1, BCL2A1, BCL2L1, BCL2L2, BCL6, BCL7A, BCLAF3, BDKRB1, BDKRB2, BEND7, BET1, BEX4, BHLHE40, BLZF1, BMERB1, BMF, BMP2K, BMP6, BMS1, BNIP1, BRAF, BRAP, BRD1, BRD4, BROX, BRPF1, BRPF3, BRSK1, BRWD1, BTBD10, BTC, BTG1, BTG2 (PMID 26179874)
- BTG3, BTN2A1, C11orf42, C11orf96, HDIP1, C1orf226, C1orf54, C1orf56, C21orf91, C2CD2L, C2CD3, TSLIG2, MISO1, C3orf38, C5AR1, C6orf136, C8orf44, C9orf72, C9orf85, CA2, CA5B, CACNG6, CALCOCO1, CAMK2D, CAMSAP3, CAMTA1, CAMTA2, CAPN12, CAPN15, CARD19, CARS1, CASC3, CATSPER3, CBLB, CBLL1, CBS, CBX4, CC2D1A, CCDC107, CCDC144BP, CCDC146, CCDC171, CCDC186, CCDC22, CCDC88B, CCDC88C, CCDC91, CCL17, CCN1, CCNB1IP1, CCNJ, CCNL1, CCPG1, CCSER2, CCT6B, CD22, CD55, CD68, CD8A, CDA, CDC37L1, CDC42SE1, CDCP1, CDH10, CDH4, CDHR2, CDK7, CDK8, CDKN1A, CDKN2AIP, CDON, CDR2, CDS1, CDV3, CEBPB, CELF5, CELSR1, CEP170B, CEP57, CEP70, CEP85L, CEP97, CERS4, CFAP300, CFAP36, CGRRF1, CHCHD10, CHD1, CHD2, CHFR, CHGB, CHIC2, CHMP4C, CHRM2, CHRM3, CHRNA7, CIART, CIDEC, CIDECP1, CIRBP, CIRSR, CISH, CLCF1, CLCN3, CLCN7, CLEC2D, CLEC4A, CLGN, CLHC1, CLIP1, CLIP2, CLK1, CLK3, CLK4, CLMP, CLPX, CMTM8, CNIH1, CNKSR3, CNNM2, CNNM4, CNOT1, CNOT4, CNTRL, COG3, COG5, COL12A1, COL16A1, COL6A2, COLEC11, COPS2, COQ10B, COX10, COX19, COXFA4L3, CPAMD8, CPEB2, CPEB3, CPEB4, CPLANE1, CPLANE2, CPLX1, CPT1A, CREBRF, CREBZF, CRELD1, CRMP1, CRTC2, CRTC3, CRY1 (PMID 26179874)
- CRYBB2, CSGALNACT1, CSGALNACT2, CSNK1A1L, CSNK1G3, CSNK2A1, CSRNP1, CSRNP2, CSTA, CTAGE1, CTAGE10P, CTAGE15, CTAGE4, CTBS, CTH, CTSL, CTTNBP2NL, CUEDC1, CUL7, CUX1, CWC25, CWF19L2, CXCL1, CXCL2, CXorf38, CYP1A1, CYP20A1, CYP24A1, CYP2B6, CYP2R1, CYP39A1, CYP4F11, CYP4F12, CYP4F2, CYP4F8, CYP4V2, CYRIA, CYTH2, DAAM1, DAGLA, DAW1, DCAF10, DCBLD2, DDIT3, DDIT4, DDX10, DDX59, DENND1A, DENND1B, DENND4C, DENND5A, DENND5B, DEPP1, DERL1, DHDH, DHRS3, DHRS7, DHX57, DIAPH2, DIP2A, DIRAS1, DLC1, DLG5, DMRTA1, DMTF1, DNAH14, DNAJB2, DNAJB9, DNAJC1, DNAJC27, DNAL1, DNHD1, DNMT3A, DOC2B, DOCK6, DOCK7, DOP1B, DOT1L, DRC8, DRD5, DRICH1, DST, DUS4L, DUSP1, DUSP10, DUSP13B, DUSP18, DUSP5, DXO, DYM, DYNC1LI1, DYNC2H1, DYNLT3, DYSF, EAF1, EAF2, EBF1, EEIG1, EFEMP1, EFL1, EGR1, EGR2, EGR4, EID3, EIF1, EIF2A, EIF3A, EIF4A2, EIF4G3, ELAPOR2, ELF3, ELF4, ELL, ELOVL4, ELOVL7, ELP2, ELP3, EML2, ENG, ENPP1, EPAS1, EPB41, EPB41L4A-AS1, EPB41L4B, EPC1, EPC2, EPHA2, EPM2AIP1, ERCC2, EREG, ERF, ERFE, ERN1, ERRFI1, ESAM, ESRP1, ESYT1, EXPH5, EZH1, FA2H, FADS3, FAM110C, FAM174A, FAM221A, FAM241A, FAM24B, FAM90A1, FANCE, FBLIM1, FBXL20 (PMID 26179874)
- FBXO25, FBXO27, FBXO3, FBXO30, FBXO42, FBXW8, FEM1B, FER, FGFR1OP2, FHIP2A, FHIP2B, FHL2, FHL3, FICD, FIGN, FLCN, FLOT1, FNBP1L, FNDC4, FOSL1, FOSL2, FOXC1, FOXD1, FOXD2-AS1, FOXJ3, FOXK2, FOXN2, FOXO3, FOXP1, FOXQ1, FRK, FRY, FSD1L, FST, FTHL17, FURIN, FUT1, FXR2, FYN, FZD5, GAB2, GABARAPL1, GABPB1, GAD1, GADD45A, GADD45B, GAK, GALNT9, GAREM1, GARNL3, GARS1, GBP2, GCC1, GCC2, GCKR, GCLC, GCNT3, GDF15, GDI1, GDPD1, GEM, GFPT1, GFPT2, GGT7, GK, GKAP1, GLIPR1L2, GLIS3, GMEB1, GMIP, GNA13, GNAS, GNL2, GOLGA2, GOLGA2P10, GOLGA2P2Y, GOLGA2P7, GOLGA5, GOLGA6A, GOLGA6L10, GOLGA6L9, GOLGA8A, GOLGA8EP, GOLGA8F, GOLT1A, GOT1, GPC2, GPCPD1, GPR108, GPR137B, GPR35, GPSM1, GRAMD1A, GRAMD4, GRB10, GRB7, GSAP, GSE1, GSTO2, GTF2IRD1, GTPBP1, GTPBP2, H1-0, H2AC6, HBEGF, HBP1, HCFC2, HDHD5-AS1, HEATR6, HEBP1, HECA, HERPUD1, HERPUD2, HESX1, HEY1, HINFP, HIP1R, HIVEP1, HIVEP2, HK2, HKDC1, HM13, HMBOX1, HMGA1, HMGCL, HNF4G, HORMAD1, HOXB9, HOXD8, HPCAL1, HRK, HSBP1L1, HSD17B14, HSDL1, HSF1, HSF2BP, HSPA13, HSPA6, HSPA9, HSPBAP1, HYOU1, IBTK, ICA1, ICA1L, IER2, IER3, IFNLR1, IFRD1, IGDCC4, IGF2BP2 (PMID 26179874)
- IGF2R, IGFBP1, IGFBP3, IGHMBP2, IL15, IL20RB, IL21R, IL23A, IL37, IL4R, IL6ST, ING3, INHBE, INPP1, INPP5B, INPP5E, INSYN2A, INTS12, INTS4, INTU, IQCB1, IRAK4, IRF1, IRF2BP2, IRF7, IRX2-DT, IRX3, ISCU, ISG15, ISG20, ISL2, ITFG2, ITGA2, ITGA3, ITGAX, ITGB1, ITPKA, ITPKC, ITPR1, ITPR3, ITPRIP, ITSN2, JAG1, JAK3, JDP2, JMJD1C, JMJD7-PLA2G4B, JMY, JOSD1, JUNB, KANSL2, KAT5, KAT6B, KAT7, KATNA1, KATNIP, KAZN, KBTBD2, KCNAB2, KCNG1, KCNK13, KCNMB3, KCTD13, KCTD15, KDM6B, KDM7A, KHDC4, KIF21A, KIF21B, KIF27, KIF5A, KIF7, KLF10, KLF11, KLF4, KLF5, KLF6, KLF7, KLHDC7B, KLHL11, KLHL2, KLHL24, KLHL29, KLRC4, KMT2A, KMT2B, KMT5B, KPNA4, KPNA5, KRABD4, KRTAP6-3, KSR1, KYAT3, KYNU, LAIR2, LAMP3, LARP1B, LARP6, LAT2, LCN2, LCOR, LCORL, LENG1, LETM2, LETMD1, LGALS3, LGALS4, LGSN, LHFPL2, LIF, LIMCH1, LIMK2, LIN37, LINC00174, LINC00265, LINC00471, LINC00937, LINC01881, LINGO1, LIPT1, LMO4, LNX2, LONRF3, LOXL4, LPIN2, LPXN, LRCH1, LRMDA, LRP10, LRRC70, LRRC75A, LRRFIP2, LRTM2, LSAMP, LSMEM1, LTAP1, LY96, LYPD3, LYST, MACF1, MAFF, MAFG, MAFK, MAGI2, MAL2, MALAT1, MAP1B, MAP1LC3B, MAP2K6, MAP3K10 (PMID 26179874)
- MAP3K13, MAP4K3, MAP7, MAPK13, MAPK6, MAPKAPK5-AS1, MAPRE3, MARCHF7, MARF1, MARVELD2, MARVELD3, MATN1-AS1, MAX, MCF2L-AS1, MCL1, MCTP1, MDM2, MDM4, ME2, MED10, MED12, MED13L, MED15, MED8, MEGF9, MEI1, METRNL, MEX3C, MIA2, MICAL1, MICALL1, MIDEAS, MILR1, MINDY3, MIR99AHG, MISP, MKRN1, MLXIP, MLXIPL, MOCOS, MORN4, MOSPD2, MOV10L1, MPP1, MPP3, MPZL3, MRPL42P5, MRPS30, MRTFA, MSANTD3, MSC, MSMO1, MT1A, MT1B, MT1E, MT1F, MT1L, MT2A, MTHFD1L, MTHFD2, MTMR6, MTOR, MTURN, MUS81, MVB12B, MXD1, MXI1, MYBPC3, MYC, MYCL, MYL5, MYNN, MYO5A, NABP1, NACC2, NAGS, NAIF1, NAV2, NBAS, NBPF10, NBR2, NCF2, NCK1, NCOA1, MT-ND6, NDE1, NEBL-AS1, NECAP1, NEURL2, NEURL3, NFAT5, NFIL3, NFKB2, NGEF, NIPAL3, NKAP, NKD2, NMD3, NMI, NMNAT3, NMRAL2P, NOB1, NONO, NOS1AP, NOXA1, NPC1, NPTXR, NPW, NR1D1, NR1D2, NR1H4, NR2C2, NRBF2, NRN1L, NRP1, NSD3, NSUN7, NT5C3A, NUCB2, NUPR1, OASL, OBSCN, OCLN, ODAD4, ODF2, OGA, OPLAH, ORAI3, ORMDL3, OSBP2, OSBPL6, OSCAR, OSER1, OSGIN1, OSM, OSTM1, OTUD1, OTUD4, OXR1, OXT, PABPC1L, PACC1, PALLD, PAN3, PAPLN, PAPOLG, PAQR6, PARP11, PAWR, PCGF1 (PMID 26179874)
- PCNX2, PCSK1, PDE2A, PDE4DIP, PDLIM7, PDS5A, PDXDC2P, PER1, PER2, PER3, PFDN2, PFKFB2, PFN4, PGAP6, PGM3, PHAX, PHC2, PHF1, PHF20L1, PHF21B, PHF3, PHGDH, PHKA1, PHLDA1, PHLDA2, PHLDB2, PHLDB3, PHYHIP, PHYKPL, PI4KAP2, PIERCE2, PIGL, PIK3CA, PIKFYVE, PIM1, PIM3, PIP4P2, PITPNM1, PITPNM2, PJVK, PKD1, PKD2L1, PLAU, PLAUR, PLCD3, PLD6, PLEKHA7, PLEKHF2, PLEKHG4, PLEKHG5, PLEKHH2, PLEKHN1, PLIN2, PLK3, PLTP, PLXDC2, PNPLA8, PNRC1, POLK, POLR1H, POLR3C, POLR3D, POLR3E, POLRMT, POR, PPARA, PPARD, PPARG, PPFIBP1, PPIL4, PPIL6, PPL, PPM1A, PPM1B, PPP1R15A, PPP1R18, PPP1R21, PPP1R3B, PPP1R3E, PPP2CB, PPP2R2A, PPP2R5B, PPP2R5E, PPP3CC, PPP4R4, PPTC7, PRECSIT, PRICKLE1, PRKAB2, PRKACB, PRKAG2, PRKCZ, PRNP, PRPF18, PRPF40B, PRPH, PRSS22, PRSS27, PSAP, PSEN1, PSTK, PTGES, PTGS2, PTHLH, PTK6, PTP4A1, PTP4A3, PTPDC1, PTPN12, PTPN2, PTPN3, PTPRH, PTPRJ, PTPRM, PTPRN2, PVR, NECTIN1, PXDC1, PXK, PYCR1, PYGB, R3HDM4, RAB27A, RAB2B, RAB30, RAB31, RAB33A, RAB38, RAB3GAP1, RAB3IL1, RAB3IP, RAB43, RAB6A, RABGAP1L, RABGGTB, RAD54L2, RANBP9, RAP1GAP2, RAPH1, RASAL2, RASD1, RASGRF2, RASGRP1, RB1CC1, RBCK1, RBKS, RBM24, RBM33, RBM39, RBM47 (PMID 26179874)
- RBM7, RBPMS, RBPMS2, RCAN3, RCL1, RCOR3, RDH12, RELB, RELT, RENBP, REV1, RFESD, RFFL, RFPL2, RFX1, RFX3, RGPD5, RGS10, RGS14, RGS17, RHBDF1, RHCG, RHOF, RICTOR, RIMKLB, RIPK2, RLIM, RMC1, RMP24, RND1, RND3, RNF11, RNF113A, RNF113B, RNF138, RNF14, RNF166, RNF185, RNF187, RNF19A, RNF19B, RNF2, RNF214, RNF215, RNF32-DT, RNF38, RNF44, RNF6, RORA, RP1L1, RPF2, RPGR, RPL22L1, RPP40, RRAGC, RRAGD, RREB1, RRN3P1, RRP12, RSF1, RSKR, RSL1D1, RSL24D1, RSPH3, RSPH9, RSRC2, RTCA, RUFY3, RWDD2B, S100A11, S100A14, S100P, S1PR2, SALL4, SAMD4A, SAMD8, SAP30BP, SAT1, SAT2, SBDS, SCAND2P, SCARNA17, SCG5, SCN2B, SCNN1D, SCYL2, SDC4, SDCCAG8, SDE2, SDK2, SDS, SEC14L1, SEC24B, SEC24D, SECISBP2L, SEPSECS, SERINC2, SERPINB8, SERPINC1, SERPINE1, SERPINE2, SERTAD2, SESN2, SETD4, SETDB2, SFI1, SFMBT1, SGMS2, SH2B3, SH2D5, SH3PXD2A, SH3RF1, SH3TC1, SHB, SHBG, SHC2, SHISA3, SHOC2, SHROOM2, SIAH1, SIK1, SIPA1L1, SIPA1L2, SKIL, SLAMF7, SLC16A5, SLC1A4, SLC20A1, SLC22A15, SLC22A4, SLC25A25, SLC25A27, SLC25A36, SLC25A37, SLC25A51, SLC26A11, SLC2A11, SLC30A1, SLC30A2, SLC30A3, SLC35F2, SLC35F6, SLC35G2, SLC38A1, SLC38A2, SLC38A3, SLC3A2, SLC41A2, SLC43A1, SLC43A2 (PMID 26179874)
- SLC44A2, SLC4A11, SLC4A7, SLC51B, SLC5A12, SLC66A1LP, SLC67A1, SLC6A6, SLC6A9, SLC9A1, SLC9A7, SLC9B1, SLK, SMAD4, SMIM13, SMOX, SMPDL3A, SMURF1, SNAI1, SNAI3, SNHG1, SNHG12, SNHG15, SNHG17, SNHG29, SNHG32, SNHG8, SNTB1, SNX13, SNX16, SNX29, SNX9, SOCS2, SOCS3, SOCS6, SOCS7, SOS2, SOX4, SPACA9, SPAG1, SPAG9, SPATA13, SPATA4, SPATA6L, SPECC1, SPINK1, SPINT2, SPOCD1, SPRR2C, SPRR2D, SPRY4, SPSB1, SPSB3, SPTBN4, SPTLC1, SPX, SQSTM1, SRCIN1, SREBF2, SRFBP1, SRPK2, SRPX2, SRSF12, SRXN1, ST3GAL1, ST6GAL1, ST6GALNAC3, STAC, STAG2, STAG3L4, STAM, STAM2, STAT3, STBD1, STEAP1, STEAP2, STIM1, STK24, STK33, STK40, STON2, STPG1, STRIP1, STRN, STRN3, STX1A, STX3, STXBP1, STYXL1, SUCO, SULT1C2, SUPT3H, SVIL, SYCE3, SYNE1, SYNGR3, TADA2A, TAF13, TAF1A, TAF1D, TAF5, TAF5L, TANC2, TAOK3, TARS1, TAX1BP1, TBC1D10A, TBC1D15, TBC1D3B, TBC1D7, TBX19, TCEA1, TCF12, TCF20, TCP11L1, TCP11L2, TDP2, TEAD3, TENT5B, TEP1, TERF2IP, TESK1, TFE3, TFPI, TG, TGDS, TGIF1, TGM1, THAP1, THAP6, THEMIS2, TICAM1, TIMP1, TIMP4, TLCD5, TLK2, TM4SF19, TM6SF1, TMC5, TMC6, TMC7, TMEM105, TMEM106A, TMEM140, TMEM150A, TMEM151A, TMEM156, TMEM158, TMEM161B, TMEM167B (PMID 26179874)
